Relations of Homo sapiens SNORD47 in Comparative Toxicogenomics Database, through Pathway Commons

SNORD47 is affected by 17beta-estradiol [PMID 31614463]; alpha phellandrene [PMID 25075043]; benzo[a]pyrene [PMID 27901495]; cisplatin [PMID 27392435]; valproic acid [PMID 29154799]; versicolorin A [PMID 32106047].